Organism: Penicillium simplicissimum AK-40
Core enzymes: PT (DMATS)

Genes, in cluster order
- ptmO (BAU61564.1; 450 aa, -): FAD-linked oxidoreductase PtmO
- ptmJ (BAU61565.1; 527 aa, +): cytochrome P450 monooxygenase PtmJ
- ptmK (BAU61566.1; 510 aa, -): cytochrome P450 monooxygenase PtmK
- ptmE (BAU61567.1; 425 aa, +): DMATS-type prenyltransferase PtmE
- ptmL (BAU61568.1; 540 aa, -): cytochrome P450 monooxygenase PtmL

References: PMID 25831977, doi:10.1002/anie.201501072

The cluster makes penitrem A (FunBGCs FBGC00474).